Reaction: CO2 (MNXM13) + a reduced factor 420 (MNXM5291) = formate (MNXM39) + an oxidized factor 420 (MNXM737667)
Not balanced or not checked.
Compounds:
- CO2 (MNXM13; chebi:16526), CO2, charge 0, SMILES O=C=O
- a reduced factor 420 (MNXM5291; metacycM:Reduced-Factor-F420), C19H22N3O11P*, charge -1, SMILES [*]C(=O)[C@H](C)OP(=O)([O-])OC[C@@H](O)[C@@H](O)[C@@H](O)CN1C2=CC(O)=CC=C2CC2=C1NC(=O)NC2=O
- formate (MNXM39; chebi:15740), CHO2, charge -1, SMILES [H]C(=O)[O-]
- an oxidized factor 420 (MNXM737667; metacycM:Oxidized-Factor-F420), C19H20N3O11P*, charge -1, SMILES [*]C(=O)[C@H](C)OP(=O)([O-])OC[C@@H](O)[C@@H](O)[C@@H](O)CN1C2=CC(O)=CC=C2C=C2C(=O)NC(=O)N=C21

The same reaction in each source database:
- MetaCyc: formate + an oxidized factor 420 + H+ = CO2 + a reduced factor 420
- ModelSEED: Formate + 2 H+ + Oxidized-Factor-F420 = CO2 + Reduced-Factor-F420

Names: formate dehydrogenase (coenzyme F420)
EC numbers: 1.17.98.3 (formate dehydrogenase (coenzyme F420))
Source identifiers: MetaCyc RXN-15617, ModelSEED rxn41775
MetaNetX MNXR119493
